EC 3.4.11.10: bacterial leucyl aminopeptidase (BRENDA) (part 2 of 5)
Reaction: Release of an N-terminal amino acid, preferentially leucine, but not glutamic or aspartic acids.
Ki in Vibrio proteolyticus: inhibition kinetics with Zn and/or Cd-containing enzyme, overview [Bienvenue 2002a]; 0.24 mM for 1-Phenyl-2-thiourea (pH 8.0, 25°C) [Bienvenue 2002a]; 4.6 mM for Urea (pH 8.0, 25°C) [Bienvenue 2002a]; 0.0000025-0.000057 mM for N-mercapto-leucyl-4-nitroanilides [Chevrier 2004]; 0.000007 mM for L-leucinethiol [Chevrier 2004, Bienvenue 2000]; 0.017 mM for L-Leucinol [Bienvenue 2000]; 0.004 mM for 3-amino-1,2,3,4-tetrahydronaphthalene-2-carbohydroxamic acid [Albrecht 2006]; 0.004 mM for isothiochroman-3-one [Albrecht 2006]; 0.004 mM for 2-hydroxy-1,4-dihydro-2H-isoquinolin-3-one [Albrecht 2006]; 0.08 mM for aminoquinolinone [Albrecht 2006]; 0.0019 mM for L-leucine (wild type enzyme, in 50 mM Tricine buffer, 1.0 mM ZnSO4, and 200 mM KCl, at pH 8.0 and 25°C) [Ataie 2008]; 0.0019 mM for leucine phosphonic acid (wild type enzyme, in 50 mM Tricine buffer, 1.0 mM ZnSO4, and 200 mM KCl, at pH 8.0 and 25°C) [Ataie 2008]; 0.000062 mM for 5-iodoquinolin-8-ol (pH 8, 25°C) [Hanaya 2012]; 0.00019 mM for 5-chloro-8-hydroxyquinoline-7-sulfonamide (pH 8, 25°C) [Hanaya 2012]; 0.00037 mM for 5-(trifluoromethyl)quinolin-8-ol (pH 8, 25°C) [Hanaya 2012]; 0.00046 mM for 3-methylquinolin-8-ol (pH 8, 25°C) [Hanaya 2012]; 0.00058 mM for quinolin-8-ol (pH 8, 25°C) [Hanaya 2012]; 0.00068 mM for 5-fluoroquinolin-8-ol (pH 8, 25°C) [Hanaya 2012]; 0.00081 mM for 5-chloro-8-hydroxy-N-methylquinoline-7-sulfonamide (pH 8, 25°C) [Hanaya 2012]; 0.011 mM for 5-chloroquinolin-8-ol (pH 8, 25°C) [Hanaya 2012]; 0.016 mM for 5-bromoquinolin-8-ol (pH 8, 25°C) [Hanaya 2012]; 0.029 mM for 5-nitroquinolin-8-ol (pH 8, 25°C) [Hanaya 2012]; 0.1 mM for 2-methylquinolin-8-ol (value above, pH 8, 25°C) [Hanaya 2012]; 0.1 mM for 5-chloro-8-hydroxy-N,N-dimethylquinoline-7-sulfonamide (value above, pH 8, 25°C) [Hanaya 2012]; 0.1 mM for 5,7-dichloroquinolin-8-ol (value above, pH 8, 25°C) [Hanaya 2012]; 0.1 mM for 5,7-dibromoquinolin-8-ol (value above, pH 8, 25°C) [Hanaya 2012]; 0.1 mM for 5,7-diiodoquinolin-8-ol (value above, pH 8, 25°C) [Hanaya 2012]; 0.1 mM for 5-chloro-7-iodoquinolin-8-ol (value above, pH 8, 25°C) [Hanaya 2012]; 0.1 mM for 8-hydroxy-N,N-dimethylquinoline-5-sulfonamide (value above, pH 8, 25°C) [Hanaya 2012]; 0.1 mM for 5-chloro-2-methylquinolin-8-ol (value above, pH 8, 25°C) [Hanaya 2012]; 0.1 mM for 5-bromo-2-methylquinolin-8-ol (value above, pH 8, 25°C) [Hanaya 2012]; 0.1 mM for 5-bromo-8-hydroxy-2-methylquinoline-7-sulfonamide (value above, pH 8, 25°C) [Hanaya 2012]; 0.1 mM for 5-bromo-8-hydroxy-N,2-dimethylquinoline-7-sulfonamide (value above, pH 8, 25°C) [Hanaya 2012]
Ki in Vibrio proteolyticus: 0.1 mM for 5-bromo-8-hydroxy-N,N,2-trimethylquinoline-7-sulfonamide (value above, pH 8, 25°C) [Hanaya 2012]
IC50 in Vibrio proteolyticus: 0.0000016 mM for bestatin [Albrecht 2006]; 0.11 mM for 3-amino-3,4-dihydro-1H-naphthalen-2-one O-(4-phenylbutyl)oxime [Albrecht 2006]; 0.13 mM for 3-amino-3,4-dihydro-1H-naphthalen-2-one O-(5-phenylpentyl)oxime [Albrecht 2006]; 0.13 mM for 3-amino-2-tetralone [Albrecht 2006]; 0.15 mM for 3-amino-1,2,3,4-tetrahydronaphthalene-2-phosphonic acid [Albrecht 2006]; 0.17 mM for 3-amino-3,4-dihydro-1H-naphthalen-2-one O-(2-phenylethyl)oxime [Albrecht 2006]; 0.21 mM for 3-amino-3,4-dihydro-1H-naphthalen-2-one O-benzyloxime [Albrecht 2006]; 0.3 mM for 3-amino-3,4-dihydro-1H-naphthalen-2-one O-(3-phenylpropyl)oxime [Albrecht 2006]; 0.5 mM for 3-amino-1,2,3,4-tetrahydronaphthalene-2-ethanone [Albrecht 2006]; 0.74 mM for 2-amino-1,4-dihydro-2-isoquinolin-3-one [Albrecht 2006]; 0.8 mM for 3-amino-3,4-dihydro-1H-naphthalen-2-one O-methyloxime [Albrecht 2006]; 0.0000016 mM for bestatin (pH 7.5, 25°C) [Albrecht 2011]; 0.015 mM for 7-amino-5,7,8,9-tetrahydrobenzocyclohepten-6-oxime (pH 7.5, 25°C) [Albrecht 2011]; 0.13 mM for 3-amino-3,4-dihydro-1H-naphtalen-2-one (pH 7.5, 25°C) [Albrecht 2011]; 0.15 mM for 1-aminoindan-2-one (pH 7.5, 25°C) [Albrecht 2011]; 0.35 mM for 2-aminocycloheptanone (pH 7.5, 25°C) [Albrecht 2011]; 0.9 mM for 7-amino-5,7,8,9-tetrahydrobenzocyclohepten-6-one (pH 7.5, 25°C) [Albrecht 2011]
KM in Vibrio proteolyticus: 0.02 mM for L-leucine 4-nitroanilide [Baker 1985]; amides and dipeptides [Prescott 1976, Wagner 1972]; 0.019 mM for L-leucine 4-nitroanilide [Prescott 1976]; 0.18 mM for Leu-Leu [Prescott 1976, Wagner 1972]; 0.35 mM for Leu-Met [Prescott 1976, Wagner 1972]; 0.38 mM for Leu-Ile [Prescott 1976, Wagner 1972]; 0.39 mM for Leu-Arg [Prescott 1976, Wagner 1972]; 0.43 mM for Leu-beta-naphthylamide [Prescott 1976]; 0.64 mM for Leu-Val [Prescott 1976, Wagner 1972]; 0.86 mM for Leu-Phe [Prescott 1976, Wagner 1972]; 0.96 mM for Leu-Trp [Prescott 1976, Wagner 1972]; 1 mM for Leu-Ala [Prescott 1976, Wagner 1972]; 1.5 mM for Leu-Tyr [Prescott 1976, Wagner 1972]; 3.9 mM for Phe-methyl ester [Prescott 1976]; 5.1 mM for Leu-amide [Prescott 1976, Wagner 1972]; 6.3 mM for norleucinamide [Prescott 1976, Wagner 1972]; 8.5 mM for Leu-methyl ester [Prescott 1976]; 0.028 mM for L-leucine 4-nitroanilide [Kettner 1974a]; 1 mM for Ile-amide [Wagner 1972]; 1.8 mM for Phe-amide [Wagner 1972]; 2.4 mM for Val-amide [Wagner 1972]; 10.8 mM for norvalinamide [Wagner 1972]; 14.6 mM for Met-amide [Wagner 1972]; 0.019-0.0215 mM for L-leucine 4-nitroanilide (native enzyme, buffer dependent) [Maekinen 1982a]; 0.032 mM for L-leucine 4-nitroanilide (diethylpyrocarbonate-treated enzyme) [Maekinen 1982a]; 0.055 mM for L-leucine 4-nitroanilide (1-ethyl-3(3-dimethylaminopropyl)-carbodiimide treated enzyme) [Maekinen 1982a]; 0.06 mM for L-leucine 4-nitroanilide (nitro-enzyme) [Maekinen 1982a]; 0.136 mM for L-leucine 4-nitroanilide (azo-enzyme) [Maekinen 1982a]; 0.021 mM for L-leucine 4-nitroanilide (native enzyme) [Maekinen 1982b]; 0.126 mM for L-leucine 4-nitroanilide (photoinactivated enzyme) [Maekinen 1982b]; kinetics with metal-bound enzyme variants [Stamper 2001]; 0.01 mM for L-leucine 4-nitroanilide (pH 8.0, 25°C) [Stamper 2001]; kinetics with Zn and/or Cd-containing enzyme, overview [Bienvenue 2002a]; 4 mM for thionoleucine-4-anisidide (pH 8.0, 25°C, enzyme with 2 Cd2+ bound) [Bienvenue 2002a]; 4 mM for thionoleucine-S-anilide (pH 8.0, 25°C, enzyme with Cd2+ and Zn2+ bound) [Bienvenue 2002a]; 4 mM for thionoleucine-4-anisidide (pH 8.0, 25°C, enzyme with Cd2+ and Zn2+ bound) [Bienvenue 2002a]; 4.6 mM for L-leucine 4-nitroanilide (pH 8.0, 25°C, enzyme with Cd2+ and Zn2+ bound) [Bienvenue 2002a]; 5 mM for thionoleucine-4-anisidide (pH 8.0, 25°C, enzyme with Zn2+ and Cd2+ bound) [Bienvenue 2002a]; 7 mM for thionoleucine-4-anisidide (pH 8.0, 25°C, enzyme with 2 Zn2+ bound) [Bienvenue 2002a]
KM in Vibrio proteolyticus: 7.8 mM for L-leucine 4-nitroanilide (pH 8.0, 25°C, enzyme with Zn2+ and Cd2+ bound) [Bienvenue 2002a]; 8 mM for thionoleucine-S-anilide (pH 8.0, 25°C, enzyme with 2 Cd2+ bound) [Bienvenue 2002a]; 10 mM for thionoleucine-S-anilide (pH 8.0, 25°C, enzyme with 2 Zn2+ bound) [Bienvenue 2002a]; 11 mM for thionoleucine-S-anilide (pH 8.0, 25°C, enzyme with Zn2+ and Cd2+ bound) [Bienvenue 2002a]; 15 mM for L-leucine 4-nitroanilide (pH 8.0, 25°C, enzyme with 2 Zn2+ bound) [Bienvenue 2002a]; 32 mM for L-leucine-4-anisidide (pH 8.0, 25°C, enzyme with Zn2+ and Cd2+ bound) [Bienvenue 2002a]; 34 mM for L-leucine-4-anisidide (pH 8.0, 25°C, enzyme with Cd2+ and Zn2+ bound) [Bienvenue 2002a]; 45 mM for L-leucine anilide (pH 8.0, 25°C, enzyme with Zn2+ and Cd2+ bound) [Bienvenue 2002a]; 50 mM for L-leucine-4-anisidide (pH 8.0, 25°C, enzyme with 2 Zn2+ bound) [Bienvenue 2002a]; 61 mM for L-leucine anilide (pH 8.0, 25°C, enzyme with Cd2+ and Zn2+ bound) [Bienvenue 2002a]; 78 mM for L-leucine anilide (pH 8.0, 25°C, enzyme with 2 Zn2+ bound) [Bienvenue 2002a]; kinetics and thermodynamics [Bienvenue 2002b]; 0.7 mM for L-leucine ethyl ester [Bienvenue 2002b]; pH-dependence of kinetics, isothermal titration measurement, thermodynamics, overview [Bzymek 2005a]; kinetics of apoenzyme and metal-bound wild-type and mutant enzymes, isothermal titration measurement, thermodynamics, overview [Bzymek 2005b]; kinetics of different native and recombinant enzyme forms, overview [Bzymek 2004]; 0.0106 mM for L-Leu-4-nitroanilide (pH 8.0, 25°C, mature wild-type enzyme) [Bzymek 2004]; 0.01 mM for L-Leu-4-nitroanilide (mutant enzyme D118N, in 50 mM Tricine buffer, 1.0 mM ZnSO4, and 200 mM KCl, at pH 8.0 and 25°C) [Ataie 2008]; 0.013 mM for L-Leu-4-nitroanilide (wild type enzyme, in 50 mM Tricine buffer, 1.0 mM ZnSO4, and 200 mM KCl, at pH 8.0 and 25°C) [Ataie 2008]; 0.025 mM for L-Leu-4-nitroanilide (mutant enzyme S228A, in 50 mM Tricine buffer, 1.0 mM ZnSO4, and 200 mM KCl, at pH 8.0 and 25°C) [Ataie 2008]; 0.34 mM for L-Leu-4-nitroanilide (mutant enzyme M180A, in 50 mM Tricine buffer, 1.0 mM ZnSO4, and 200 mM KCl, at pH 8.0 and 25°C) [Ataie 2008]; 0.0317 mM for L-Leu-4-nitroanilide (apparent value, mutant enzyme D99M, in 10 mM Tricine buffer, pH 8.0, at 25°C) [Hartley 2009]; 0.02726 mM for recombinant human methionine-interferon alpha-2b (pH 6.0, 37°C) [Perez-Sanchez 2011]; thermodynamics and Michaelis-Menten kinetics, overview [Hernandez-Moreno 2014]; 0.245 mM for L-Leu-4-nitroanilide (pH 8.0, 37°C, recombinant His6-tagged enzyme, with preincubation (72 h of incubation at 37°C)) [Hernandez-Moreno 2014]
KM in Vibrio proteolyticus: 0.311 mM for L-Leu-4-nitroanilide (pH 8.0, 70°C, recombinant His6-tagged enzyme, with preincubation (72 h of incubation at 37°C)) [Hernandez-Moreno 2014]; 0.902 mM for L-Leu-4-nitroanilide (pH 8.0, 37°C, recombinant His6-tagged enzyme, without preincubation) [Hernandez-Moreno 2014]
kcat in Vibrio proteolyticus: 1.1 s-1 for L-leucine 4-nitroanilide [Baker 1985]; 8.3 s-1 for Leu-Leu [Prescott 1976, Wagner 1972]; 15 s-1 for Leu-Ala [Prescott 1976, Wagner 1972]; 15 s-1 for Leu-Val [Prescott 1976, Wagner 1972]; 16 s-1 for Leu-Ile [Prescott 1976, Wagner 1972]; 29.6 s-1 for Leu-beta-naphthylamide [Prescott 1976, Wagner 1972]; 39 s-1 for Leu-Arg [Prescott 1976, Wagner 1972]; 42 s-1 for Phe-methyl ester [Prescott 1976]; 53 s-1 for Leu-Met [Prescott 1976, Wagner 1972]; 58 s-1 for Leu-Trp [Prescott 1976, Wagner 1972]; 60 s-1 for norleucinamide [Prescott 1976, Wagner 1972]; 67 s-1 for L-leucine 4-nitroanilide [Prescott 1976]; 72 s-1 for Leu-Phe [Prescott 1976, Wagner 1972]; 85 s-1 for Leu-Tyr [Prescott 1976, Wagner 1972]; 145 s-1 for Leu-methyl ester [Prescott 1976]; 220 s-1 for Leu-amide [Prescott 1976, Wagner 1972]; 64 s-1 for L-leucine 4-nitroanilide [Kettner 1974a]; penultimative substituents influence rate of hydrolysis [Wagner 1972]; 6.2 s-1 for Phe-amide [Wagner 1972]; 6.2 s-1 for Ile-amide [Wagner 1972]; 6.5 s-1 for Val-amide [Wagner 1972]; 32 s-1 for Met-amide [Wagner 1972]; 67 s-1 for norvalinamide [Wagner 1972]; 4 s-1 for L-leucine 4-nitroanilide (azo-enzyme) [Maekinen 1982a]; 14.3 s-1 for L-leucine 4-nitroanilide (nitro-enzyme) [Maekinen 1982a]; 42 s-1 for L-leucine 4-nitroanilide (1-ethyl-3(3-dimethylaminopropyl)-carbodiimide treated enzyme) [Maekinen 1982a]; 50-69 s-1 for L-leucine 4-nitroanilide (native enzyme, buffer dependent) [Maekinen 1982a]; 55.5 s-1 for L-leucine 4-nitroanilide (diethylpyrocarbonate-treated enzyme) [Maekinen 1982a]; 1.1 s-1 for L-leucine 4-nitroanilide (photoinactivated enzyme) [Maekinen 1982b]; 67.3 s-1 for L-leucine 4-nitroanilide (native enzyme) [Maekinen 1982b]; 4320 s-1 for L-leucine 4-nitroanilide (pH 8.0, 25°C) [Stamper 2001]; 3 s-1 for L-leucine 4-nitroanilide (pH 8.0, 25°C, enzyme with Cd2+ and Zn2+ bound) [Bienvenue 2002a]; 3.8 s-1 for L-leucine-4-anisidide (pH 8.0, 25°C, enzyme with Zn2+ and Cd2+ bound) [Bienvenue 2002a]; 5.3 s-1 for L-leucine 4-nitroanilide (pH 8.0, 25°C, enzyme with Zn2+ and Cd2+ bound) [Bienvenue 2002a]; 6.3 s-1 for L-leucine anilide (pH 8.0, 25°C, enzyme with Zn2+ and Cd2+ bound) [Bienvenue 2002a]; 7.5 s-1 for thionoleucine-4-anisidide (pH 8.0, 25°C, enzyme with Cd2+ and Zn2+ bound) [Bienvenue 2002a]; 7.7 s-1 for thionoleucine-S-anilide (pH 8.0, 25°C, enzyme with Cd2+ and Zn2+ bound) [Bienvenue 2002a]; 7.9 s-1 for thionoleucine-4-anisidide (pH 8.0, 25°C, enzyme with 2 Cd2+ bound) [Bienvenue 2002a]
kcat in Vibrio proteolyticus: 9.3 s-1 for L-leucine-4-anisidide (pH 8.0, 25°C, enzyme with Cd2+ and Zn2+ bound) [Bienvenue 2002a]; 9.5 s-1 for L-leucine-4-anisidide (pH 8.0, 25°C, enzyme with 2 Zn2+ bound) [Bienvenue 2002a]; 10.6 s-1 for thionoleucine-S-anilide (pH 8.0, 25°C, enzyme with 2 Cd2+ bound) [Bienvenue 2002a]; 11.1 s-1 for thionoleucine-4-anisidide (pH 8.0, 25°C, enzyme with 2 Zn2+ bound) [Bienvenue 2002a]; 11.5 s-1 for thionoleucine-S-anilide (pH 8.0, 25°C, enzyme with 2 Zn2+ bound) [Bienvenue 2002a]; 12.2 s-1 for thionoleucine-4-anisidide (pH 8.0, 25°C, enzyme with Zn2+ and Cd2+ bound) [Bienvenue 2002a]; 15.1 s-1 for L-leucine anilide (pH 8.0, 25°C, enzyme with Cd2+ and Zn2+ bound) [Bienvenue 2002a]; 16 s-1 for L-leucine anilide (pH 8.0, 25°C, enzyme with 2 Zn2+ bound) [Bienvenue 2002a]; 16.9 s-1 for thionoleucine-S-anilide (pH 8.0, 25°C, enzyme with Zn2+ and Cd2+ bound) [Bienvenue 2002a]; 23.3 s-1 for thionoleucine-S-anilide (pH 8.0, 25°C, enzyme with Zn2+ and Cd2+ bound) [Bienvenue 2002a]; 60 s-1 for L-leucine 4-nitroanilide (pH 8.0, 25°C, enzyme with 2 Zn2+ bound) [Bienvenue 2002a]; 67 s-1 for peptide [Bienvenue 2002b]; 96 s-1 for L-leucine ethyl ester [Bienvenue 2002b]; 0.033 s-1 for L-Leu-4-nitroanilide (pH 8.0, recombinant mutant E151H) [Bzymek 2005a]; 73 s-1 for L-Leu-4-nitroanilide (pH 8.0, recombinant wild-type enzyme) [Bzymek 2005a]; 1.6 s-1 for L-Leu-4-nitroanilide (pH 8.0, 25°C, mature wild-type enzyme) [Bzymek 2004]; 71.33 s-1 for L-Leu-4-nitroanilide (pH 8.0, 25°C, mature wild-type enzyme) [Bzymek 2004]; 0.7 s-1 for L-Leu-4-nitroanilide (mutant enzyme M180A, in 50 mM Tricine buffer, 1.0 mM ZnSO4, and 200 mM KCl, at pH 8.0 and 25°C) [Ataie 2008]; 7 s-1 for L-Leu-4-nitroanilide (mutant enzyme S228A, in 50 mM Tricine buffer, 1.0 mM ZnSO4, and 200 mM KCl, at pH 8.0 and 25°C) [Ataie 2008]; 60 s-1 for L-Leu-4-nitroanilide (mutant enzyme D118N, in 50 mM Tricine buffer, 1.0 mM ZnSO4, and 200 mM KCl, at pH 8.0 and 25°C) [Ataie 2008]; 65 s-1 for L-Leu-4-nitroanilide (wild type enzyme, in 50 mM Tricine buffer, 1.0 mM ZnSO4, and 200 mM KCl, at pH 8.0 and 25°C) [Ataie 2008]; 0.017 s-1 for L-Leu-4-nitroanilide (apparent value, mutant enzyme D99M, in 10 mM Tricine buffer, pH 8.0, at 25°C) [Hartley 2009]; 0.000853 s-1 for recombinant human methionine-interferon alpha-2b (pH 6.0, 37°C) [Perez-Sanchez 2011]; 0.817 s-1 for L-Leu-4-nitroanilide (pH 8.0, 37°C, recombinant His6-tagged enzyme, without preincubation) [Hernandez-Moreno 2014]; 15.8 s-1 for L-Leu-4-nitroanilide (pH 8.0, 37°C, recombinant His6-tagged enzyme, with preincubation (72 h of incubation at 37°C)) [Hernandez-Moreno 2014]
kcat in Vibrio proteolyticus: 48.45 s-1 for L-Leu-4-nitroanilide (pH 8.0, 70°C, recombinant His6-tagged enzyme, with preincubation (72 h of incubation at 37°C)) [Hernandez-Moreno 2014]
kcat/KM in Vibrio proteolyticus: 0.91 mM-1 s-1 for L-Leu-4-nitroanilide (pH 8.0, 37°C, recombinant His6-tagged enzyme, without preincubation) [Hernandez-Moreno 2014]; 64.5 mM-1 s-1 for L-Leu-4-nitroanilide (pH 8.0, 37°C, recombinant His6-tagged enzyme, with preincubation (72 h of incubation at 37°C)) [Hernandez-Moreno 2014]; 155.8 mM-1 s-1 for L-Leu-4-nitroanilide (pH 8.0, 70°C, recombinant His6-tagged enzyme, with preincubation (72 h of incubation at 37°C)) [Hernandez-Moreno 2014]
Specific activity in Vibrio proteolyticus: 35.5 µmol/min/mg [Prescott 1976, Prescott 1971]; 67 µmol/min/mg [Kettner 1974b]; 21 µmol/min/mg [Prescott 1966]; 3 µmol/min/mg (azo-enzyme) [Maekinen 1982a]; 17 µmol/min/mg (nitro-enzyme) [Maekinen 1982a]; 20 µmol/min/mg (1-ethyl-3(3-dimethylaminopropyl)-carbodiimide treated enzyme) [Maekinen 1982a]; 80-115 µmol/min/mg (native enzyme, buffer dependent) [Maekinen 1982a]; 84 µmol/min/mg (diethylpyrocarbonate-treated enzyme) [Maekinen 1982a]; 110 µmol/min/mg [Schalk 1992]; 120 µmol/min/mg (purified Zn2+-bound enzyme) [Stamper 2001]; 0.003 µmol/min/mg (supernatant clarification, in 10 mM Tricine buffer, pH 8.0, at 25°C) [Hartley 2009]; 120 µmol/min/mg (purified enzyme, in 10 mM Tricine buffer, pH 8.0, at 25°C) [Hartley 2009]; 16 µmol/min/mg (substrate L-leucine-4-nitroanilidepH 8.0, 37°C) [Perez-Sanchez 2011]
Function in Vibrio proteolyticus: temperature-dependent UV-CD spectra and fluorescent measurements [Hernandez-Moreno 2014]
Localisation in Vibrio proteolyticus: extracellular [Prescott 1976, Prescott 1971, Prescott 1966, Jankiewicz 2003, Chevrier 2004]; intracellular [Jankiewicz 2003]; extracellular (the enzyme contains a signal peptide sequence for protein secretion) [Bzymek 2004]; periplasm [Bzymek 2004]; soluble [Bzymek 2004]
Source tissue in Vibrio proteolyticus: commercial preparation [Desmarais 2002]
Post-translational modification in Vibrio proteolyticus: proteolytic modification (the proenzyme contains a 21-amino acid-signal peptide, and a 84-amino acid N-terminal propeptide, 299 amino acids form the mature protein part, and 100 amino acids form the C-terminal propeptide) [Chevrier 2004]; proteolytic modification (the enzyme contains N- and C-terminal propeptides, processing of a 54 kDa zymogen to the 32 kDa mature enzyme, overview, modeling of the processing of wild-type enzyme, mechanism) [Bzymek 2004]
Variants in Vibrio proteolyticus: E151H (site-directed mutagenesis, the mutant enzyme shows a highly reduced reaction rate compared to the wild-type enzyme) [Bzymek 2005a]; D118N (mutant shows similar activity compared to the wild type enzyme) [Ataie 2008]; M180A (mutant shows severly reduced activity (approximately 100fold less active) compared to the wild type enzyme) [Ataie 2008]; S228A (mutant shows strongly reduced activity (approximately 10fold less active) compared to the wild type enzyme) [Ataie 2008]; D99A (mutant shows very low activity) [Hartley 2009]; D99H (mutant shows very low activity) [Hartley 2009]; D99M (mutant shows reduced activity) [Hartley 2009]
Subunits in Vibrio proteolyticus: monomer (SDS-PAGE) [Prescott 1976]; amino acid composition [Prescott 1976, Prescott 1971]; monomer (1 * 30000-32000, mature active enzyme) [Chevrier 2004]; the proenzyme contains a 21-amino acid-signal peptide, and a 84-amino acid N-terminal propeptide, 299 amino acids form the mature protein part, and 100 amino acids form the C-terminal propeptide [Chevrier 2004]; x * 44000-46300, unprocessed periplasmic enzyme, SDS-PAGE, x * 31000-32000, processed extracellular and periplasmic enzyme, SDS-PAGE, x * 39000-40000, unprocessed extracellular enzyme, SDS-PAGE,x * 51000-52000, unprocessed recombinant enzyme, SDS-PAGE [Bzymek 2004]; x * 32000, SDS-PAGE [Perez-Sanchez 2011]
Molecular weight in Vibrio proteolyticus: 28480 Da (sedimentation equilibrium) [Prescott 1976, Prescott 1971]; 29500 Da (sedimentation velocity) [Prescott 1976, Prescott 1971, Prescott 1966]; 33900 Da (gel filtration) [Schalk 1992]; extracellular enzymes show a low MW of 20-30 kDa [Jankiewicz 2003]; 32000 Da (processed enzyme form) [Bzymek 2004]; 43000 Da (unprocessed enzyme form) [Bzymek 2004]; 32000 Da (SDS-PAGE) [Hartley 2009]; 32000 Da (x * 32000, SDS-PAGE) [Perez-Sanchez 2011]
pH optimum in Vibrio proteolyticus: 8 (assay at) [Wilkes 1985, Prescott 1985, Prescott 1976, Maekinen 1982b, Stamper 2001, Bienvenue 2002a, Bzymek 2004, Hanaya 2012, Hernandez-Moreno 2014]; 7.5 (assay at) [Wilkes 1983, Prescott 1983]; 8.5 [Prescott 1966]; 7.5-9.5 [Schalk 1992]; 7.5-8.5 (assay at) [Bzymek 2005a]; 6 [Perez-Sanchez 2011]
pH range in Vibrio proteolyticus: 5.5-10.8 (pH-profile of mutant E151H) [Bzymek 2005a]; 4-9 [Perez-Sanchez 2011]
Temperature optimum in Vibrio proteolyticus: 6.3 °C (assay at) [Baker 1985]; 25 °C (assay at) [Wilkes 1985, Prescott 1985, Prescott 1976, Stamper 2001, Bienvenue 2002a, Bzymek 2004, Hanaya 2012]; 37 °C [Perez-Sanchez 2011]; 70 °C [Hernandez-Moreno 2014]
pH stability in Vibrio proteolyticus: 8-8.5 [Prescott 1976]; 5.5-8.5 (above 40% maximal activity across range) [Prescott 1966]
Thermal stability in Vibrio proteolyticus: 70 °C (below, but tolerates exposure up to a few hours) [Prescott 1976, Prescott 1966]; 70 °C (several hours, stable) [Chevrier 2004]
Stability in Vibrio proteolyticus: generally extremely stable [Wilkes 1983]; only partially inactivated in 8 M urea [Prescott 1976]; not denatured in aliphatic alcohols up to 20% concentration [Ustynyuk 1999]; urea-caused unfolding transitions of rLAP as a function of urea concentration are monitored by circular dichroism (CD) and fluorescence (FL) spectroscopy exhibiting single transitions by both techniques. Free energy change for unfolding measured by CD and FL spectroscopy are 2.8 and 3.7 kcal/mol, respectively [Hernandez-Moreno 2014]
Storage in Vibrio proteolyticus: -20°C, 10 M tricine buffer, pH 8.0-8.5, several years, little loss of activity [Prescott 1976]
Crystal structure in Vibrio proteolyticus: X-ray study, 45% solvent content estimated [Schalk 1992]; structure of enzyme-inhibitor complex reported [Chevrier 1996]; 10 mg/ml purified enzyme, complexed with inhibitor L-leucinephosphonic acid from a 4fold molar excess, with precipitation solution containing Tris, pH 8.0, 10 mM KSCN, 0.4 M NaCl, 4 days, X-ray diffraction structure determination and analysis at 2.1 A resolution [Stamper 2001]; 16 mg/ml enzyme complexed with inhibitory Tris, in 10 mM Tris, pH 8.0, 10 mM KSCN, 0.4 NaCl, vapour diffusion method, with precipitant solution containing 100 mM Tris, pH 8.0, 100 mM KSCN, 4.5 M NaCl, 48 h, X-ray diffraction structure determination and analysis at 1.2 A resolution [Desmarais 2002]; purified enzyme in complex Tris, 16 mg/ml in 10 mM Tris, pH 8.0, 10 mM KSCN, and 0.4 M NaCl, hanging drop vapour diffusion method, precipitation solution contains 100 mM Tris, pH 8.0, 100 mM KSCN, and 4.5 M NaCl, 48 h, X-ray diffraction structure determination and analysis at 1.2 A resolution, modeling [Desmarais 2002]; analysis of crystal structures of free Zn-enzyme, and Zn-enyme bound to different inhibitors, complex optimizations, overview [Schuerer 2004]; purified recombinant E151H mutant holoenzyme, 15 mg/ml protein in 10 mM HEPES, pH 7.2, 10 mM KSCN, and 0.4 M NaCl,vapour diffusion mehtod, the precipitation solution contains 100 mM HEPES, pH 7.2, 100 mM KSCN, and 4.5 M NaCl, 2-3 days, X-ray diffraction structure determination and analysis at 1.9 A resolution and room temperature [Bzymek 2005a]; free Zn-enzyme or enzyme in complex with synthetic inhibitor 4-iodo-D-phenylalanine hydroxamate, X-ray diffraction structure determination and analysis at 1.8 A resolution [Chevrier 2004]; X-ray crystal structure of an aminopeptidase-L-leucyl-L-leucyl-L-leucine complex, sitting-drop method [Kumar 2007]; hanging drop vapour diffusion method, at 25°C [Ataie 2008]; hanging drop vapour diffusion method, aminopeptidase in 10 mM Tris buffer, pH 8.0, containing 10 mM KSCN and 400 mM NaCl is equilibrated with 100 mM Tris buffer, pH 8.0, containing 100 mM KSCN and 4.5 M NaCl, at 19°C [Hartley 2009]
Cloning in Vibrio proteolyticus: expression of wild-type and mutant E151H enzymes in Escherichia coli strain BL21(DE3) [Bzymek 2005a]; DNA and amino acid sequence determination and analysis [Chevrier 2004]; expression of wild-type and mutant E151HA and E151D enzymes in Escherichia coli strain BL21(DE3) [Bzymek 2005b]; gene AAP, overexpression of different forms of AAP in Escherichia coli, i.e as MBP-fusion protein, with or without N- and/or C-terminal propeptides, or with the native leader sequence of the enzyme [Bzymek 2004]; expressed in Escherichia coli BL21 Star DE3 cells [Hartley 2009]; His-tagged protein expressed in Escherichia coli MM294 [Perez-Sanchez 2011]; recombinant expression of His6-tagged enzyme [Hernandez-Moreno 2014]
Purification in Vibrio proteolyticus: based on t-butyloxycarbonyl-L-Leu-bromomethyl ketone affinity chromatography [Kettner 1974b]; revised procedure [Prescott 1971]; 2 new procedures [Schalk 1992]; native enzyme [Bienvenue 2002a]; recombinant wild-type and mutant E151H enzymes from Escherichia coli strain BL21(DE3) by ammonium sulfate fractionation, dialysis, hydrophobic interaction and anion exchange chromatography [Bzymek 2005a]; extracellular enzyme to homogeneity by ion exchange and hydrophobic interaction chromatography, or by heat treatment at 70°C [Chevrier 2004]; recombinant wild-type and mutant enzymes from Escherichia coli strain BL21(DE3) by ammonium sulfate fractionation, dialysis, hydrophobic interaction and anion exchange chromatography [Bzymek 2005b]; native periplasmic enzyme by ion exchange and hydrophobic interaction chromatography, recombinant MBP-fusion enzyme and recombinant extracellular or mature intracellular wild-type enzyme from Escherichia coli by amylose affinity chromatography and ultrafiltration, and by ammonium sulfate fractionation, dialysis, hydrophobic interaction and anion exchange chromatography, and a second hydrophobic interaction chromatography step [Bzymek 2004]; ammonium sulfate precipitation and Mono-Q column chromatography [Ataie 2008]; ammonium sulfate fractionation, PK agarose bead chromatography, TALON Co2+-affinity resin column chromatography, and TALON Superflow metal affinity resin column chromatography [Hartley 2009]; from inclusion bodies, immobilized metal ion affinity chromatography (Ni2+), purity of 95% [Perez-Sanchez 2011]
Renaturation in Vibrio proteolyticus: activity gain of rLAP refolded after reversible denaturation by urea, at 37°C, monitoring of the secondary structure changes [Hernandez-Moreno 2014]
Application in Vibrio proteolyticus: synthesis (leucine aminopeptidase from Vibrio proteolyticus is a broad specificity N-terminal aminopeptidase that is widely used in pharmaceutical processes where the removal of N-terminal residues in recombinant proteins is required) [Hernandez-Moreno 2014]
Names used in Vibrio proteolyticus: AAP [Stamper 2001, Bienvenue 2002a, Bienvenue 2002b, Desmarais 2002, Schuerer 2004, Bzymek 2005a, Bienvenue 2000, Bzymek 2004, Chen 2008, Ataie 2008, Hanaya 2012]; Aeromonas proteolytica aminopeptidase [Stamper 2001, Bienvenue 2002a, Bienvenue 2002b, Desmarais 2002, Albrecht 2011]; see also EC 3.4.11.22 [Bienvenue 2002a, Desmarais 2002]; bacterial leucine aminopeptidase [Jankiewicz 2003]; aminopeptidase Ap1 [Chevrier 2004]; the enzyme belongs to the peptidase family M28A [Chevrier 2004]; Vibrio aminopeptidase [Chevrier 2004]; leucine aminopeptidase [Bzymek 2005b, Bzymek 2004, Perez-Sanchez 2011, Hernandez-Moreno 2014]; VpAP [Kumar 2007]; Aminopeptidase [Chen 2008, Ataie 2008, Hartley 2009, Frey 2010]; AVP [Hernandez-Moreno 2014]

References:
[Baker 1985] Baker, J.O.; Prescott, J.M. A transition-state-analog inhibitor influences zinc-binding by Aeromonas aminopeptidase (1985), Biochem. Biophys. Res. Commun., 130, 1154-1160.
[Wilkes 1985] Wilkes, S.H.; Prescott, J.M. The slow, tight binding of bestatin and amastatin to aminopeptidases (1985), J. Biol. Chem., 260, 13154-13162.
[Prescott 1985] Prescott, J.M.; Wagner, F.W.; Holmquist, B.; Vallee, B.L. Spectral and kinetic studies of metal-substituted Aeromonas aminopeptidase: nonidentical, interacting metal-binding sites (1985), Biochemistry, 24, 5350-5356.
[Wilkes 1983] Wilkes, S.H.; Prescott, J.M. Stereospecificity of amino acid hydroxamate inhibition of aminopeptidases (1983), J. Biol. Chem., 258, 13517-13521.
[Prescott 1983] Prescott, J.M.; Wagner, F.W.; Holmquist, B.; Vallee, B.L. One hundred fold increased activity of Aeromonas aminopeptidase by sequential substitutions with Ni(II) or Cu(II) followed by zinc (1983), Biochem. Biophys. Res. Commun., 114, 646-652.
[Prescott 1976] Prescott, J.M.; Wilkes, S.H. Aeromonas aminopeptidase (1976), Methods Enzymol., 45, 530-543.
[Kettner 1974a] Kettner, C.; Glover, G.I.; Prescott, J.M. Kinetics of inhibition of Aeromonas aminopeptidase by leucine methyl ketone derivatives (1974), Arch. Biochem. Biophys., 165, 739-743.
[Kettner 1974b] Kettner, C.; Rodriguez-Absi, J.; Glover, G.I.; Prescott, J.M. The purification of Aeromonas aminopeptidase by affinity chromatography (1974), Arch. Biochem. Biophys., 162, 56-63.
[Wagner 1972] Wagner, F.W.; Wilkes, S.H.; Prescott, J.M. Specificity of Aeromonas aminopeptidase toward amino acid amides and dipeptides (1972), J. Biol. Chem., 247, 1208-1210.
[Prescott 1971] Prescott, J.M.; Wilkes, S.H.; Wagner, F.W.; Wilson, K.J. Aeromonas aminopeptidase. Improved isolation and some physical properties (1971), J. Biol. Chem., 246, 1756-1764.
[Prescott 1966] Prescott, J.M.; Wilkes, S.H. Aeromonas aminopeptidase: purification and some general properties (1966), Arch. Biochem. Biophys., 117, 328-336.
[Maekinen 1982a] Maekinen, K.K.; Maekinen, P.L.; Wilkes, S.H.; Bayliss, M.E.; Prescott, J.M. Chemical modification of Aeromonas aminopeptidase. Evidence for the involvement of tyrosyl and carboxyl groups in the activity of the enzyme (1982), Eur. J. Biochem., 128, 257-265.
[Maekinen 1982b] Maekinen, K.K.; Maekinen, P.L.; Wilkes, S.H.; Bayliss, M.E.; Prescott, J.M. Photochemical inactivation of Aeromonas aminopeptidase by 2,3-butanedione (1982), J. Biol. Chem., 257, 1765-1772.
[Schalk 1992] Schalk, C.; Remy, J.M.; Chevrier, B.; Moras, D.; Tarnus, C. Rapid purification of the Aeromonas proteolytica aminopeptidase: crystallization and preliminary X-ray data (1992), Arch. Biochem. Biophys., 294, 91-97.
[Chevrier 1996] Chevrier, B.; D'Orchymont, H.; Schalk, C.; Moras, D. The structure of the Aeromonas proteolytica aminopeptidase complexed with a hydroxamate inhibitor. Involvement in catalysis of Glu151 and two zinc ions of the co-catalytic unit (1996), Eur. J. Biochem., 237, 393-398.
[Ustynyuk 1999] Ustynyuk, L.; Bennett, B.; Edwards, T.; Holz, R.C. Inhibition of the aminopeptidase from Aeromonas proteolytica by aliphatic alcohols. Characterization of the hydrophobic substrate recognition site (1999), Biochemistry, 38, 11433-11439.
[Stamper 2001] Stamper, C.; Bennett, B.; Edwards, T.; Holz, R.C.; Ringe, D.; Petsko, G. Inhibition of the aminopeptidase from Aeromonas proteolytica by L-leucinephosphonic acid. Spectroscopic and crystallographic characterization of the transition state of peptide hydrolysis (2001), Biochemistry, 40, 7035-7046.
[Bienvenue 2002a] Bienvenue, D.L.; Gilner, D.; Holz, R.C. Hydrolysis of thionopeptides by the aminopeptidase from Aeromonas proteolytica: insight into substrate binding (2002), Biochemistry, 41, 3712-3719.
[Bienvenue 2002b] Bienvenue, D.L.; Mathew, R.S.; Ringe, D.; Holz, R.C. The aminopeptidase from Aeromonas proteolytica can function as an esterase (2002), J. Biol. Inorg. Chem., 7, 129-135.
[Desmarais 2002] Desmarais, W.T.; Bienvenue, D.L.; Bzymek, K.P.; Holz, R.C.; Petsko, G.A.; Ringe, D. The 1.20 A resolution crystal structure of the aminopeptidase from Aeromonas proteolytica complexed with tris: a tale of buffer inhibition (2002), Structure, 10, 1063-1072.
[Jankiewicz 2003] Jankiewicz, U.; Bielawski, W. The properties and functions of bacterial aminopeptidases (2003), Acta Microbiol. Pol., 52, 217-231.
[Schuerer 2004] Schuerer, G.; Lanig, H.; Clark, T. Aeromonas proteolytica aminopeptidase: an investigation of the mode of action using a quantum mechanical/molecular mechanical approach (2004), Biochemistry, 43, 5414-5427.
[Bzymek 2005a] Bzymek, K.P.; Moulin, A.; Swierczek, S.I.; Ringe, D.; Petsko, G.A.; Bennett, B.; Holz, R.C. Kinetic, spectroscopic, and X-ray crystallographic characterization of the functional E151H aminopeptidase from Aeromonas proteolytica (2005), Biochemistry, 44, 12030-12040.
[Chevrier 2004] Chevrier, B.; D'Orchymont, H. Vibrio aminopeptidase (2004), Handbook of Proteolytic Enzymes (Barrett, J. ; Rawlings, N. D. ; Woessner, J. F. , eds), 1, 963-965.
[Bzymek 2005b] Bzymek, K.P.; Swierczek, S.I.; Bennett, B.; Holz, R.C. Spectroscopic and thermodynamic characterization of the E151D and E151A altered leucine aminopeptidases from Aeromonas proteolytica (2005), Inorg. Chem., 44, 8574-8580.
[Bienvenue 2000] Bienvenue, D.L.; Bennett, B.; Holz, R.C. Inhibition of the aminopeptidase from Aeromonas proteolytica by L-leucinethiol: kinetic and spectroscopic characterization of a slow, tight-binding inhibitor-enzyme complex (2000), J. Inorg. Biochem., 78, 43-54.
[Bzymek 2004] Bzymek, K.P.; D'Souza, V.M.; Chen, G.; Campbell, H.; Mitchell, A.; Holz, R.C. Function of the signal peptide and N- and C-terminal propeptides in the leucine aminopeptidase from Aeromonas proteolytica (2004), Protein Expr. Purif., 37, 294-305.
[Kumar 2007] Kumar, A.; Periyannan, G.R.; Narayanan, B.; Kittell, A.W.; Kim, J.J.; Bennett, B. Experimental evidence for a metallohydrolase mechanism in which the nucleophile is not delivered by a metal ion: EPR spectrokinetic and structural studies of aminopeptidase from Vibrio proteolyticus (2007), Biochem. J., 403, 527-536.
[Albrecht 2006] Albrecht, S.; Defoin, A.; Salomon, E.; Tarnus, C.; Wetterholm, A.; Haeggstroem, J.Z. Synthesis and structure activity relationships of novel non-peptidic metallo-aminopeptidase inhibitors (2006), Bioorg. Med. Chem., 14, 7241-7257.
[Chen 2008] Chen, S.; Marino, T.; Fang, W.; Russo, N.; Himo, F. Peptide hydrolysis by the binuclear zinc enzyme aminopeptidase from Aeromonas proteolytica: A density functional theory study (2008), J. Phys. Chem. B, 112, 2494-2500.
[Ataie 2008] Ataie, N.J.; Hoang, Q.Q.; Zahniser, M.P.; Tu, Y.; Milne, A.; Petsko, G.A.; Ringe, D. Zinc coordination geometry and ligand binding affinity: the structural and kinetic analysis of the second-shell serine 228 residue and the methionine 180 residue of the aminopeptidase from Vibrio proteolyticus (2008), Biochemistry, 47, 7673-7683.
[Hartley 2009] Hartley, M.; Bennett, B. Heterologous expression and purification of Vibrio proteolyticus (Aeromonas proteolytica) aminopeptidase: a rapid protocol (2009), Protein Expr. Purif., 66, 91-101.
[Frey 2010] Frey, S.T.; Guilmet, S.L.; Egan, R.G.; Bennett, A.; Soltau, S.R.; Holz, R.C. Immobilization of the aminopeptidase from Aeromonas proteolytica on Mg2+/Al3+ layered double hydroxide particles (2010), ACS Appl. Mater. Interfaces, 2, 2828-2832.
[Albrecht 2011] Albrecht, S.; Al-Lakkis-Wehbe, M.; Orsini, A.; Defoin, A.; Pale, P.; Salomon, E.; Tarnus, C.; Weibel, J. Amino-benzosuberone: A novel warhead for selective inhibition of human aminopeptidase-N/CD13 (2011), Bioorg. Med. Chem., 19, 1434-1449.
[Perez-Sanchez 2011] Perez-Sanchez, G.; Leal-Guadarrama, L.; Trelles, I.; Perez, N.; Medina-Rivero, E. High-level production of a recombinant Vibrio proteolyticus leucine aminopeptidase and its use for N-terminal methionine excision from interferon alpha-2b (2011), Process Biochem., 46, 1825-1830.
[Hanaya 2012] Hanaya, K.; Suetsugu, M.; Saijo, S.; Yamato, I.; Aoki, S. Potent inhibition of dinuclear zinc(II) peptidase, an aminopeptidase from Aeromonas proteolytica, by 8-quinolinol derivatives: inhibitor design based on Zn2+ fluorophores, kinetic, and X-ray crystallographic study (2012), J. Biol. Inorg. Chem., 17, 517-529.
[Hernandez-Moreno 2014] Hernandez-Moreno, A.V.; Villasenor, F.; Medina-Rivero, E.; Perez, N.O.; Flores-Ortiz, L.F.; Saab-Rincon, G.; Luna-Barcenas, G. Kinetics and conformational stability studies of recombinant leucine aminopeptidase (2014), Int. J. Biol. Macromol., 64, 306-312 .